5-hydroxyoligonucleotides (cpd22166) in ModelSEED biochemistry

Synonyms: a 5'-hydroxyoligonucleotide

MetaCyc 5-hydroxyoligonucleotides

Formed in:
- H2O + Double-Stranded-DNAs <=> 3-phosphooligonucleotides + 5-hydroxyoligonucleotides (rxn17820, EC 3.1.22.1)
- H2O + tRNA-precursors <=> 3-phosphooligonucleotides + 5-hydroxyoligonucleotides (rxn17845, EC 3.1.27.7)